# Synaptotagmin-like protein 3 (gene SYTL3, UniProt Q4VX76, HMDBP08036, locus 6q25.3); also called Exophilin-6

Organism: Homo sapiens
Location: Endomembrane system; Peripheral membrane protein
General function: Involved in Rab GTPase binding
Specific function: May act as Rab effector protein and play a role in vesicle trafficking. Binds phospholipids in the presence of calcium ions
Domains: C2 (PF00168)

## Associated metabolites
Calcium; Guanosine triphosphate

## Gene Ontology
Function: cation binding; rab gtpase binding; small gtpase regulator activity; gtpase regulator activity; nucleoside-triphosphatase regulator activity; enzyme regulator activity; ion binding; metal ion binding; binding; transition metal ion binding; zinc ion binding
Process: intracellular protein transport; protein transport; transport; establishment of localization

## References
PMID 14574404, PMID 15489334